# HrcA regulon

Organism: Caldicellulosiruptor saccharolyticus DSM 8903
Source: RegPrecise 3
Regulator type: Transcription factor
Size: 6 genes in 2 operons
Method: comparative genomics reconstruction; positions are relative to the first gene's start codon

Regulated operons:
- hrcA-grpE-dnaK-dnaJ. Site: TTAGCACTCATCAAATGAGAGTGCTAA at -43 (score 7.4). Genes: hrcA (Csac_1750): Heat shock response transcriptional regulator HrcA, HrcA family; grpE (Csac_1751): Heat shock protein GrpE; dnaK (Csac_1752): Chaperone protein DnaK; dnaJ (Csac_1753): Chaperone protein DnaJ.
- groS-groL. Site: TTAGCACTCACTCTCAATGAGTGCTAA at -54 (score 7.6). Genes: groS (Csac_1291): Heat shock protein 60 family co-chaperone GroES; groL (Csac_1292): Heat shock protein 60 family chaperone GroEL.

Biological process: Heat shock response
Effector: Heat shock
Regulator family: HrcA
Regulator locus tag: Csac_1750
Regulog: HrcA - Thermoanaerobacterales
